OptFlux repository model iSO783: Energy Metabolism
Organism: Shewanella oneidensis MR-1
52 reactions and 104 genes.

1. arsenate reductase glutaredoxin (ARSRD2), EC 1.20.4.1
   Arsenate + 2 Reduced glutathione + 2 H => arsenite + Oxidized glutathione + H2O  (cytosol)
   Genes: SO2871 or SO0533 or SO2745

2. ATP synthase four protons for one ATP (ATPS4r), EC 3.6.3.14
   ADP [cytosol] + Phosphate [cytosol] + 4 H [extra_organism] <=> ATP [cytosol] + 3 H [cytosol] + H2O [cytosol]
   Genes: (SO4751 and SO4752 and SO4753) and (SO4746 and SO4747 and SO4748 and SO4749 and SO4750) and SO4754

3. Chromium VI Reductase (CRMR3)
   1.5 Nicotinamide adenine dinucleotide reduced [cytosol] + chromate [extra_organism] + 3.5 H [extra_organism] => 1.5 NAD+ [cytosol] + Cr OH 3 [extra_organism] + H2O [extra_organism]

4. cytochrome oxidase bd ubiquinol 8 2 protons (CYTBD)
   2 H [cytosol] + 0.5 O2 [cytosol] + Ubiquinol 8 [cytosol] => H2O [cytosol] + Ubiquinone 8 [cytosol] + 2 H [extra_organism]
   Genes: SO3285 and SO3286

5. Formate hydrogen lyase (FHLe)
   Formate + H => CO2 + H2  (extra_organism)
   Genes: SO3922 and (SO3920 and SO3921)

6. Hydrogenase menaquinone 7 (HYD5i)
   Menaquinone 7 [cytosol] + H2 [extra_organism] => Menaquinol 7 [cytosol]
   Genes: SO2097 and SO2098 and SO2099

7. Co III Reductase S oneidensis (CBLTR3)
   Menaquinol 7 [cytosol] + 2 Co3 [extra_organism] => Menaquinone 7 [cytosol] + 2 Co2 [extra_organism] + 2 H [extra_organism]

8. Formate Dehydrogenase menaquinone 7 1 protons (FDH9), EC 1.2.2.1
   2 H [cytosol] + Menaquinone 7 [cytosol] + Formate [extra_organism] => Menaquinol 7 [cytosol] + CO2 [extra_organism] + H [extra_organism]
   Genes: (SO4509 and SO4510 and SO4511) or (SO4513 and SO4514 and SO4515) or (SO0101 and SO0102 and SO0103)

9. Chromium VI Reductase (CRMR)
   1.5 Menaquinol 7 [cytosol] + chromate [extra_organism] + 2 H [extra_organism] => 1.5 Menaquinone 7 [cytosol] + Cr OH 3 [extra_organism] + H2O [extra_organism]
   Genes: (SO4591 and SO3980) or (SO1777 and SO1778)

10. glycerol 3 phosphate dehydrogenase menaquinone 7 (G3PD4), EC 1.1.99.5
   sn Glycerol 3 phosphate + Menaquinone 7 => Dihydroxyacetone phosphate + Menaquinol 7  (cytosol)
   Genes: SO0978

11. Dimethyl sulfoxide reductase Menaquinol 7 (DMSOR3e)
   Menaquinol 7 [cytosol] + Dimethyl sulfoxide [extra_organism] => Menaquinone 7 [cytosol] + Dimethyl sulfide [extra_organism] + H2O [extra_organism]
   Genes: SO4591 and (SO1429 and SO1430) and SO1427 and SO1428

12. NADH dehydrogenase menaquinone 7 4 protons (NADH13), EC 1.6.5.3
   5 H [cytosol] + Menaquinone 7 [cytosol] + Nicotinamide adenine dinucleotide reduced [cytosol] => Menaquinol 7 [cytosol] + NAD+ [cytosol] + 4 H [extra_organism]
   Genes: SO1009 and SO1010 and SO1011 and SO1012 and SO1013 and SO1014 and SO1015 and SO1016 and SO1017 and SO1018 and SO1019 and SO1020 and SO1021

13. Fe III Reductase menaquinone 7 2H per 2 e (FER3)
   Menaquinol 7 [cytosol] + 2 Fe3 [extra_organism] => Menaquinone 7 [cytosol] + 2 Fe2 [extra_organism] + 2 H [extra_organism]
   Genes: SO2727 and SO4591 and SO1777 and SO1778

14. NADH dehydrogenase Menaquinone 7 no proton (NADH4), EC 1.6.5.3
   H + Menaquinone 7 + Nicotinamide adenine dinucleotide reduced => Menaquinol 7 + NAD+  (cytosol)
   Genes: SO3517

15. succinate dehydrogenase menaquinol 70 proton (FRD8), EC 1.3.99.1
   Menaquinol 7 [cytosol] + Fumarate [extra_organism] => Menaquinone 7 [cytosol] + Succinate [extra_organism]
   Genes: SO4591 and SO0970

16. Manganese oxide reductase (MNOR)
   Menaquinol 7 [cytosol] + 2 H [extra_organism] + Manganese IV oxide [extra_organism] => Menaquinone 7 [cytosol] + 2 H2O [extra_organism] + Mn2 [extra_organism]
   Genes: (SO4591 and SO1777 and SO1779) or (SO4591 and SO1777 and SO1778)

17. nitrate reductase (NTR4), EC 1.7.99.4
   Menaquinol 7 [cytosol] + Nitrate [extra_organism] => Menaquinone 7 [cytosol] + H2O [extra_organism] + Nitrite [extra_organism]
   Genes: SO4591 and (SO0845 and SO0846 and SO0847 and SO0848)

18. Nitrite Reductase (NTRIRmmq2), EC 1.7.2.2
   3 methymenaquinol 7 [cytosol] + 2 H [extra_organism] + Nitrite [extra_organism] => 3 methylmenaquinone 7 [cytosol] + 2 H2O [extra_organism] + Ammonium [extra_organism]
   Genes: SO4591 and SO3980

19. Formate Dehydrogenase methylmenaquinone 7 1 protons (FDH10), EC 1.2.2.1
   2 H [cytosol] + methylmenaquinone 7 [cytosol] + Formate [extra_organism] => methymenaquinol 7 [cytosol] + CO2 [extra_organism] + H [extra_organism]
   Genes: (SO4509 and SO4510 and SO4511) or (SO4513 and SO4514 and SO4515) or (SO0101 and SO0102 and SO0103)

20. Co III Reductase S oneidensis (CBLTR4)
   methymenaquinol 7 [cytosol] + 2 Co3 [extra_organism] => methylmenaquinone 7 [cytosol] + 2 Co2 [extra_organism] + 2 H [extra_organism]

21. glycerol 3 phosphate dehydrogenase methylmenaquinone 7 (G3PD8), EC 1.1.99.5
   sn Glycerol 3 phosphate + methylmenaquinone 7 => Dihydroxyacetone phosphate + methymenaquinol 7  (cytosol)
   Genes: SO0978

22. Chromium VI Reductase (CRMR2)
   1.5 methymenaquinol 7 [cytosol] + chromate [extra_organism] + 2 H [extra_organism] => 1.5 methylmenaquinone 7 [cytosol] + Cr OH 3 [extra_organism] + H2O [extra_organism]
   Genes: (SO4591 and SO3980) or (SO1777 and SO1778)

23. Hydrogenase methylmenaquinone 7 (HYD6i)
   methylmenaquinone 7 [cytosol] + H2 [extra_organism] => methymenaquinol 7 [cytosol]
   Genes: SO2097 and SO2098 and SO2099

24. Dimethyl sulfoxide reductase methylmenaquinol 7 (DMSOR4e)
   methymenaquinol 7 [cytosol] + Dimethyl sulfoxide [extra_organism] => methylmenaquinone 7 [cytosol] + Dimethyl sulfide [extra_organism] + H2O [extra_organism]
   Genes: SO4591 and (SO1429 and SO1430) and SO1427 and SO1428

25. NADH dehydrogenase methylmenaquinone7 no proton (NADH14), EC 1.6.99.3
   H + methylmenaquinone 7 + Nicotinamide adenine dinucleotide reduced => methymenaquinol 7 + NAD+  (cytosol)
   Genes: SO3517

26. Fe III Reductase methylmenaquinone 7 2H per 2 e (FER4)
   methymenaquinol 7 [cytosol] + 2 Fe3 [extra_organism] => methylmenaquinone 7 [cytosol] + 2 Fe2 [extra_organism] + 2 H [extra_organism]
   Genes: SO2727 and SO4591 and SO1777 and SO1778

27. NADH dehydrogenase methylmenaquinone 7 4 protons (NADH16), EC 1.6.5.3
   5 H [cytosol] + methylmenaquinone 7 [cytosol] + Nicotinamide adenine dinucleotide reduced [cytosol] => methymenaquinol 7 [cytosol] + NAD+ [cytosol] + 4 H [extra_organism]
   Genes: SO1009 and SO1010 and SO1011 and SO1012 and SO1013 and SO1014 and SO1015 and SO1016 and SO1017 and SO1018 and SO1019 and SO1020 and SO1021

28. succinate dehydrogenase methylmenaquinol 7 0proton (FRD9), EC 1.3.99.1
   methymenaquinol 7 [cytosol] + Fumarate [extra_organism] => methylmenaquinone 7 [cytosol] + Succinate [extra_organism]
   Genes: SO4591 and SO0970

29. Manganese oxide reductase (MNOR2)
   methymenaquinol 7 [cytosol] + 2 H [extra_organism] + Manganese IV oxide [extra_organism] => methylmenaquinone 7 [cytosol] + 2 H2O [extra_organism] + Mn2 [extra_organism]
   Genes: (SO4591 and SO1777 and SO1778) or (SO4591 and SO1777 and SO1779)

30. nitrate reductase methylmenaquinone 7 (NTR5), EC 1.7.99.4
   methymenaquinol 7 [cytosol] + Nitrate [extra_organism] => methylmenaquinone 7 [cytosol] + H2O [extra_organism] + Nitrite [extra_organism]
   Genes: SO4591 and (SO0845 and SO0846 and SO0847 and SO0848)

31. Nitrite Reductase (NTRIRmq2), EC 1.7.2.2
   3 Menaquinol 7 [cytosol] + 2 H [extra_organism] + Nitrite [extra_organism] => 3 Menaquinone 7 [cytosol] + 2 H2O [extra_organism] + Ammonium [extra_organism]
   Genes: SO4591 and SO3980

32. Sulfite Reductase methylmenaquinone (SO3R3)
   3 methymenaquinol 7 [cytosol] + H [extra_organism] + Sulfite [extra_organism] => 3 methylmenaquinone 7 [cytosol] + 3 H2O [extra_organism] + Hydrogen sulfide [extra_organism]

33. Thiosulfate Reductase (TSULR4)
   methymenaquinol 7 [cytosol] + Thiosulfate [extra_organism] => methylmenaquinone 7 [cytosol] + H [extra_organism] + Hydrogen sulfide [extra_organism] + Sulfite [extra_organism]
   Genes: SO4060 and SO4061 and SO4062

34. Sulfite dehydrogenase (SO3De), EC 1.8.2.1
   2 Ferricytochrome c [cytosol] + H2O [extra_organism] + Sulfite [extra_organism] => 2 Ferrocytochrome c [cytosol] + 2 H [extra_organism] + Sulfate [extra_organism]
   Genes: SO0714 and SO0715 and SO0716 and SO0717

35. cytochrome c peroxidase (CYCPOe), EC 1.11.1.5
   2 Ferrocytochrome c [cytosol] + 2 H [extra_organism] + Hydrogen peroxide [extra_organism] => 2 Ferricytochrome c [cytosol] + 2 H2O [extra_organism]
   Genes: SO2178

36. cytochrome c reductase ubiquinol8 4 protons translocated (CYOR7), EC 1.10.2.2
   2 Ferricytochrome c [cytosol] + 2 H [cytosol] + Ubiquinol 8 [cytosol] => 2 Ferrocytochrome c [cytosol] + Ubiquinone 8 [cytosol] + 4 H [extra_organism]
   Genes: SO0608 and SO0609 and SO0610

37. cytochrome c oxidase 2 protons translocated (CYOO2), EC 1.9.3.1
   2 Ferrocytochrome c [cytosol] + 4 H [cytosol] + 0.5 O2 [cytosol] => 2 Ferricytochrome c [cytosol] + H2O [cytosol] + 2 H [extra_organism]
   Genes: (SO2361 and SO2362 and SO2363 and SO2364) or (SO4606 and SO4607 and SO4609)

38. Sulfite Reductase menaquinone (SO3R2)
   3 Menaquinol 7 [cytosol] + H [extra_organism] + Sulfite [extra_organism] => 3 Menaquinone 7 [cytosol] + 3 H2O [extra_organism] + Hydrogen sulfide [extra_organism]

39. Tetrathionate Reductase (TTTNTR4)
   methymenaquinol 7 [cytosol] + tetrathionate [extra_organism] => methylmenaquinone 7 [cytosol] + 2 H [extra_organism] + 2 Thiosulfate [extra_organism]
   Genes: SO4144

40. Thiosulfate Reductase (TSULR3)
   Menaquinol 7 [cytosol] + Thiosulfate [extra_organism] => Menaquinone 7 [cytosol] + H [extra_organism] + Hydrogen sulfide [extra_organism] + Sulfite [extra_organism]
   Genes: SO4060 and SO4061 and SO4062

41. Uranyl Reductase (URNR4)
   methymenaquinol 7 [cytosol] + Uranyl UO2 [extra_organism] => methylmenaquinone 7 [cytosol] + 2 H [extra_organism] + Uranium dioxide UO2 [extra_organism]
   Genes: SO4591 and SO1777 and SO1778

42. Tetrathionate Reductase (TTTNTR3)
   Menaquinol 7 [cytosol] + tetrathionate [extra_organism] => Menaquinone 7 [cytosol] + 2 H [extra_organism] + 2 Thiosulfate [extra_organism]
   Genes: SO4144

43. Uranyl Reductase (URNR3)
   Menaquinol 7 [cytosol] + Uranyl UO2 [extra_organism] => Menaquinone 7 [cytosol] + 2 H [extra_organism] + Uranium dioxide UO2 [extra_organism]
   Genes: SO4591 and SO1777 and SO1778

44. ferredoxin NADP reductase (FNOR), EC 1.18.1.2
   ferrodoxin reduced form 42 + H + NADP+ <=> ferrodoxin oxidized form 42 + Nicotinamide adenine dinucleotide phosphate reduced  (cytosol)
   Genes: SO0747

45. glutathione peroxidase (GSHPO), EC 1.11.1.9
   2 Reduced glutathione + Hydrogen peroxide => Oxidized glutathione + 2 H2O  (cytosol)
   Genes: SO1563 or SO3349

46. NADH dehydrogenase ubiquinone 8 4 protons (NADH11), EC 1.6.5.3
   5 H [cytosol] + Nicotinamide adenine dinucleotide reduced [cytosol] + Ubiquinone 8 [cytosol] => NAD+ [cytosol] + Ubiquinol 8 [cytosol] + 4 H [extra_organism]
   Genes: SO1009 and SO1010 and SO1011 and SO1012 and SO1013 and SO1014 and SO1015 and SO1016 and SO1017 and SO1018 and SO1019 and SO1020 and SO1021

47. NADH dehydrogenase ubiquinone 8 (NADH12), EC 1.6.5.3
   H + Nicotinamide adenine dinucleotide reduced + Ubiquinone 8 => NAD+ + Ubiquinol 8  (cytosol)
   Genes: SO3517

48. NAD P transhydrogenase (THD2), EC 1.6.1.1
   Nicotinamide adenine dinucleotide reduced [cytosol] + NADP+ [cytosol] + 2 H [extra_organism] => 2 H [cytosol] + NAD+ [cytosol] + Nicotinamide adenine dinucleotide phosphate reduced [cytosol]
   Genes: SO3740 and SO3741

49. NAD transhydrogenase (THD5)
   NAD+ + Nicotinamide adenine dinucleotide phosphate reduced => Nicotinamide adenine dinucleotide reduced + NADP+  (cytosol)
   Genes: SO3740 and SO3741

50. Trimethylamine N oxide reductase ubiquinol 8 (TMAOR3e)
   Ubiquinol 8 [cytosol] + H [extra_organism] + Trimethylamine N oxide [extra_organism] => Ubiquinone 8 [cytosol] + H2O [extra_organism] + Trimethylamine [extra_organism]
   Genes: SO1232 and SO1233

51. thioredoxin reductase NADPH (TRDR), EC 1.8.1.9
   H + Nicotinamide adenine dinucleotide phosphate reduced + Oxidized thioredoxin => NADP+ + Reduced thioredoxin  (cytosol)
   Genes: SO2303

52. NADH Ubiquinone Oxidoreductase Na translocating (UQOR)
   H [cytosol] + 2 Sodium [cytosol] + Nicotinamide adenine dinucleotide reduced [cytosol] + Ubiquinone 8 [cytosol] => NAD+ [cytosol] + Ubiquinol 8 [cytosol] + 2 Sodium [extra_organism]
   Genes: (SO1103 and SO1104 and SO1105 and SO1106 and SO1107 and SO1108) or (SO0902 and SO0903 and SO0904 and SO0905 and SO0906 and SO0907) or (SO2508 and SO2509 and SO2510 and SO2511 and SO2512 and SO2513)